FARSB (phenylalanyl-tRNA synthetase, beta subunit)
Signalling relations curated in SPIKE. Organism: Homo sapiens.

Interacts with: ACTB (Y2H) [PMID 17145710]